Reaction: Phosphate + NADP+ + N-Acetyl-L-glutamate 5-semialdehyde <-> H+ + NADPH + N-Acetyl-L-glutamyl 5-phosphate (SABIO-RK)